Vacuolar-ATPase

Organism: Babesia bovis T2Bo
Source: Library of Apicomplexan Metabolic Pathways (LAMP)

Vacuolar-H+-ATPase is an enzyme complex found in organelles such as lysosomes and endosomes and in plasma membranes of eukaryotes. These V-ATPases couple the energy generated from ATP hydrolysis to pump protons across the membranes. They can serve many functions such as Ca2+ uptake, pH homeostasis and coupled transport. They have two domains V0 and V1 like the mitochondrial ATP synthase complexes (F0 and F1 domains). The V0 domain has five subunits and V1 has eight subunits. Of these, the S1 subunit of V0 domain is missing in all apicomplexans. The subunit H of V1 domain present in Toxoplasma gondii is missing in Piroplasma genomes.

Enzymes:
- Vacuolar ATP synthase subunit E; EC Number: 3.6.3.14; Gene id: BBOV_I000090
- Vacuolar ATP synthase subunit B; EC Number: 3.6.3.14; Gene id: BBOV_II001490
- Vacuoloar ATP synthase AC39 subunit; EC Number: 3.6.3.14; Gene id: BBOV_II001540
- Vacuolar ATP synthase 16 kDa proteolipid subunit; EC Number: 3.6.3.14; Gene id: BBOV_II002740
- Vacuolar ATP synthase subunit G1; EC Number: 3.6.3.14; Gene id: BBOV_III001560
- Vacuolar ATP synthase 54 kDa proteolipid subunit; EC Number: 3.6.3.14; Gene id: BBOV_III004100
- Vacuolar ATP synthase subunit D; EC Number: 3.6.3.14; Gene id: BBOV_III004650
- Vacuolar ATP synthase subunit F; EC Number: 3.6.3.14; Gene id: BBOV_III005090
- Vacuolar ATP synthase catalytic subunit A; EC Number: 3.6.3.14; Gene id: BBOV_III008150
- Vacuolar ATP synthase subunit I; EC Number: 3.6.3.14; Gene id: BBOV_III008300
- Vacuolar ATP synthase 22 kDa proteolipid subunit; EC Number: 3.6.3.14; Gene id: BBOV_III009220
- Vacuolar ATP synthase subunit C; EC Number: 3.6.3.14; Gene id: BBOV_III011050
